swertiamarin
Homo sapiens, Comparative Toxicogenomics Database, MeSH C013270

Swertiamarin results in increased phosphorylation of protein:
- MAPK1, MAPK3, MLKL (PMID 38852899)

Swertiamarin results in increased expression of protein:
- BAX, BCL2 (PMID 38852899)

Swertiamarin results in increased cleavage of protein:
- CASP3 (PMID 38852899)

Swertiamarin results in increased expression of mRNA:
- PARP1 (PMID 38852899)

Interactions in context:
- swertiamarin results in increased expression of and results in increased cleavage of PARP1 protein (PMID 38852899)

Effects on cell and tissue processes:
- [necrostatin-1 co-treated with benzyloxycarbonylvalyl-alanyl-aspartyl fluoromethyl ketone] inhibits the reaction [swertiamarin results in decreased cellular metabolic process], in Leukocytes, Mononuclear (PMID 38852899)
- swertiamarin results in decreased cellular metabolic process, in Leukocytes, Mononuclear (PMID 38852899)
- swertiamarin results in increased DNA catabolic process, endonucleolytic, in Leukocytes, Mononuclear (PMID 38852899)
- swertiamarin affects DNA modification, in Leukocytes, Mononuclear (PMID 38852899)
- [swertiamarin affects DNA modification] which results in decreased abundance of 8-Hydroxy-2'-Deoxyguanosine, in Leukocytes, Mononuclear (PMID 38852899)
- swertiamarin results in increased necrotic cell death, in Leukocytes, Mononuclear (PMID 38852899)
